One subsystem of Koduru2022 - Lactobacillus plantarum ATCC8014 (BioModels MODEL2210190006), a genome-scale metabolic model of Lactiplantibacillus plantarum: 6 reactions and 12 genes.

1. Citrate lyase, EC 4.1.3.6
   Citrate → Acetate + Oxaloacetate  (cytoplasm)
   Genes: COBRAProtein157 [CS400_RS04710] and COBRAProtein158 [CS400_RS04715] and COBRAProtein159 [CS400_RS04720] and COBRAProtein160 [CS400_RS04725] and COBRAProtein161 [CS400_RS04745] and COBRAProtein156 [CS400_RS04700]

2. malate dehydrogenase, EC 1.1.1.37
   L-Malate + NAD+ ⇌ H+ + NADH + Oxaloacetate  (cytoplasm)
   Genes: COBRAProtein454 [CS400_RS13160] or COBRAProtein421 [CS400_RS09290] or COBRAProtein419 [CS400_RS04615]

3. malate dehydrogenase, EC 1.1.99.16
   L-Malate + NADP+ ⇌ H+ + NADPH + Oxaloacetate  (cytoplasm)
   Genes: COBRAProtein2 [CS400_RS05450]

4. 2-Oxoglutarate dehydrogenase complex, EC 1.8.1.4
   2-Oxoglutarate + CoA + NAD+ ⇌ CO2 + NADH + Succinyl-CoA  (cytoplasm)
   Genes: COBRAProtein41 [CS400_RS09295]

5. fumarate reductase (NADH), EC 1.3.1.6
   Fumarate + H+ + NADH ⇌ NAD+ + Succinate  (cytoplasm)

6. Succinate dehydrogenase, EC 1.3.99.1
   FAD + Succinate ⇌ FADH2 + Fumarate  (cytoplasm)
   Genes: COBRAProtein258 [CS400_RS06225]

Genes: COBRAProtein157, COBRAProtein158, COBRAProtein159, COBRAProtein160, COBRAProtein161, COBRAProtein156, COBRAProtein454, COBRAProtein421, COBRAProtein419, COBRAProtein2, COBRAProtein258, COBRAProtein41

Subsystem: Citrate cycle